Disrupted Lipid Metabolism in Multiple Sclerosis: A Role for Liver X Receptors?
Disrupted Lipid Metabolism in Multiple Sclerosis: A Role for Liver X Receptors?. Inés Pineda-Torra, et al. Front Endocrinol (Lausanne). 2021;12:639757. PMC8076792, F1

Potential therapeutic roles of LXR activation in MS. (A) Intracellular cholesterol levels in the brain are tightly regulated by two transcription factors (): 1. Liver-X-receptor (LXR) and sterol response element binding-protein 2 (SREBP-2). SREBP2 upregulates genes involved in cholesterol biosynthesis. Cholesterol in the brain is produced de novo mainly by glial cells such as astrocytes using the Bloch pathway. Neurons which have a high cholesterol requirement produce less cholesterol via the Kandutsch-Russell pathway. 2. LXR is activated by by-products of cholesterol synthesis (oxysterols). 3. LXR activation promotes cholesterol export via intracellular cholesterol transporter Niemann Pick Type C1 and 2 (NPC1/NPC2), and ATP binding cassette (ABC) A1 and ABCG1 which efflux cholesterol from the plasma membrane to high density lipoprotein (HDL)-like lipoproteins including apolipoprotein-E (Apo-E). 4. Cholesterol is taken up by cells via lipoprotein receptors. Excess cellular cholesterol (potentially generated by neurodegeneration processes) is stored in lipid droplets or converted into oxysterols. 24-S hydroxycholesterol is the most abundant oxysterol in the brain and its production is catalyzed by the enzyme Cyp46A1 (cholesterol 24S-hydroxylase). 24-S hydroxycholesterol is able to cross the blood brain barrier to the periphery where it is degraded in the liver. 5. LXR also promotes fatty acid synthesis through its target genes SREBP1c, fatty acid synthase (FASN) and stearoyl-CoA desaturase (SCD). Plasma membrane levels of cholesterol and fatty acids can influence lipid rafts-membrane microdomains important for immune synapse formation and immune cell activation and function. Fatty acid (glycosphingolipid) abundance and composition can also influence plasma membrane fluidity (). (B) LXRβ expression is elevated in peripheral blood mononuclear cells from MS patients potentially due to increased levels of oxysterols including 24S-hydroxycholesterol. Increased LXR activation can also be triggered by myelin uptake by glial cells in the central nervous system (CNS). LXR activation induces reverse cholesterol transport (A, 4). Patients with MS have altered lipoprotein profiles which may reflect defects in the efficacy of this process. MS progression is associated with reduced levels of high density lipoproteins (HDL)- responsible for effective cholesterol efflux. LXR activation also induces fatty acid and glycosphingolipid biosynthesis (A, 5). Changes in cellular cholesterol and glycosphingolipids can alter immune cell function by altering cell signaling and downstream functions including proliferation and cytokine production. In T-cells LXR activation reduces T-cell infiltration into the CNS () and inhibits naïve CD4+ T-cell differentiation towards an inflammatory Th17 phenotype () and suppressed IL-9 producing CD8+ T cells during anti-tumor responses (). LXR activation is crucial for Treg function (). LXR activation stimulates oligodendrocyte myelin production and remyelination processes (). Mechanisms include stimulation of reverse cholesterol transport and fatty acid synthesis. LXR activation leads to the repression of inflammatory responses through the downregulation of pro-inflammatory genes including inducible nitric oxide synthase (NO), interleukin (IL)-1β, IL-6 and tumor necrosis factor-α. Myelin uptake by macrophages activates LXR and suppresses the production these pro-inflammatory mediators These myelin-laden macrophages, express high levels of anti-inflammatory IL-1-receptor-α, IL-10, CC-chemokine ligand-18 and transforming growth factor-β ().

Candidate Homo sapiens genes, from OCR of the figure and alias matching: HMGCR, FASN, SCD, FAS, IL1B, CCL18, DHCR24, NPC1, NPC2, ABCG1, ABCA1, HLA-DRB1, CYP46A1, FOXP3
Candidate Mus musculus genes, from OCR of the figure and alias matching: Hmgcr, Fasn, Fas, Dhcr24, Npc1, Npc2, Abcg1, Abca1, Apoa1, Cyp46a1, Foxp3
